Carbofuran
organism not stated, Comparative Toxicogenomics Database, MeSH D002235

Carbofuran results in decreased activity of protein:
- ACHE (PMID 21237238)
- BCHE (PMID 23611293)
